# Insulinomatosis and diabetes mellitus syndrome
KEGG disease H02806
Category: Endocrine and metabolic disease

Insulinomatosis and diabetes mellitus syndrome (INSDM) is an autosomal dominant syndrome. Insulinomatosis is a condition of recurrent hyperinsulinemic hypoglycemia caused by multiple insulin-secreting neuroendocrine tumors of the pancreas. It has been reported that mutations in MAFA cause this syndrome. MAFA belongs to the family of large MAF transcription factors and is expressed in islet beta-cells. It is required for postnatal beta-cell function and acts as a transactivator of insulin and several genes involved in glucose-stimulated insulin secretion.

Genes
- MAFA (MAF bZIP transcription factor A)

Classification
- Human diseases in ICD-11 classification > 05 Endocrine, nutritional or metabolic diseases > Endocrine diseases > Diabetes mellitus > 5A13  Diabetes mellitus, other specified type

Cross-references
- ICD-11: 5A13.Y
- OMIM: 147630

References
- Iacovazzo D et al. MAFA missense mutation causes familial insulinomatosis and diabetes mellitus. Proc Natl Acad Sci U S A 115:1027-1032 (2018) doi:10.1073/pnas.1712262115
- Christ E et al. Insulinomatosis: new aspects. Endocr Relat Cancer 30:e220327 (2023) doi:10.1530/ERC-22-0327
